Isopentenyl diphosphate biosynthesis via DXP pathway in Pectobacterium atrosepticum (strain SCRI 1043 / ATCC BAA-672) (Erwinia carotovora subsp. atroseptica)

Class: Isoprenoid biosynthesis

Sub-pathway: isopentenyl diphosphate from 1-deoxy-D-xylulose 5-phosphate
Step 1 of 6: 1-deoxy-D-xylulose 5-phosphate reductoisomerase, gene dxr (ECA1035), UniProt Q6D8D9, EC 1.1.1.267
  1-deoxy-D-xylulose 5-phosphate + NADPH + H(+) => 2-C-methyl-D-erythritol 4-phosphate + NADP(+) [RHEA:13717]
  Cofactors: Mg(2+), Mn(2+)
  Evidence for the pathway: by sequence model
Step 2 of 6: 2-C-methyl-D-erythritol 4-phosphate cytidylyltransferase, gene ispD (ECA3535), UniProt Q6D1B3, EC 2.7.7.60
  2-C-methyl-D-erythritol 4-phosphate + CTP + H(+) = 4-CDP-2-C-methyl-D-erythritol + diphosphate [RHEA:13429]
  Evidence for the pathway: by sequence model
Step 3 of 6: 4-diphosphocytidyl-2-C-methyl-D-erythritol kinase, gene ispE (ECA2187), UniProt Q6D554, EC 2.7.1.148
  4-CDP-2-C-methyl-D-erythritol + ATP = 4-CDP-2-C-methyl-D-erythritol 2-phosphate + ADP + H(+) [RHEA:18437]
  Evidence for the pathway: by sequence model
Step 4 of 6: 2-C-methyl-D-erythritol 2,4-cyclodiphosphate synthase, gene ispF (ECA3534), UniProt Q6D1B4, EC 4.6.1.12
  4-CDP-2-C-methyl-D-erythritol 2-phosphate = 2-C-methyl-D-erythritol 2,4-cyclic diphosphate + CMP [RHEA:23864]
  Cofactors: a divalent metal cation
  Function: Involved in the biosynthesis of isopentenyl diphosphate (IPP) and dimethylallyl diphosphate (DMAPP), two major building blocks of isoprenoid compounds. Catalyzes the conversion of 4-diphosphocytidyl-2-C-methyl-D-erythritol 2-phosphate (CDP-ME2P) to 2-C-methyl-D-erythritol 2,4-cyclodiphosphate (ME-CPP) with a corresponding release of cytidine 5-monophosphate (CMP).
  Evidence for the pathway: by sequence model
Step 5 of 6: 4-hydroxy-3-methylbut-2-en-1-yl diphosphate synthase (flavodoxin), gene ispG (ECA3220), UniProt Q6D276, EC 1.17.7.3
  (2E)-4-hydroxy-3-methylbut-2-enyl diphosphate + oxidized [flavodoxin] + H2O + 2 H(+) = 2-C-methyl-D-erythritol 2,4-cyclic diphosphate + reduced [flavodoxin] [RHEA:43604]
  Cofactors: [4Fe-4S] cluster
  Evidence for the pathway: by sequence model
Step 6 of 6: 4-hydroxy-3-methylbut-2-enyl diphosphate reductase, gene ispH (ECA3873), UniProt Q6D0C6, EC 1.17.7.4
  isopentenyl diphosphate + 2 oxidized [2Fe-2S]-[ferredoxin] + H2O = (2E)-4-hydroxy-3-methylbut-2-enyl diphosphate + 2 reduced [2Fe-2S]-[ferredoxin] + 2 H(+) [RHEA:24488]
  dimethylallyl diphosphate + 2 oxidized [2Fe-2S]-[ferredoxin] + H2O = (2E)-4-hydroxy-3-methylbut-2-enyl diphosphate + 2 reduced [2Fe-2S]-[ferredoxin] + 2 H(+) [RHEA:24825]
  Cofactors: [4Fe-4S] cluster
  Function: Catalyzes the conversion of 1-hydroxy-2-methyl-2-(E)-butenyl 4-diphosphate (HMBPP) into a mixture of isopentenyl diphosphate (IPP) and dimethylallyl diphosphate (DMAPP). Acts in the terminal step of the DOXP/MEP pathway for isoprenoid precursor biosynthesis.
  Evidence for the pathway: by sequence model
